rplT regulon
Bacillus subtilis 168, SubtiWiki

ribosomal protein L20 (bL20)

Regulator gene: ribosomal protein L20
Function: translation
Locus: BSU_28850

Repressed targets (4):
Operon infC-rpmI-rplT-ysdA
  - infC (BSU_28870), initiation factor IF-3: termination
  - rpmI (BSU_28860), ribosomal protein L35 (bL35): termination
  - rplT (BSU_28850), ribosomal protein L20 (bL20): termination
  - ysdA (BSU_28840), unknown: termination
